# Insulin degludec and liraglutide
KEGG drug D11567
Also called: Xultophy (TN)

Properties
  Component: Insulin degludec, Liraglutide

Efficacy
  Antidiabetic

Diseases
  Type 2 diabetes mellitus

Targets
  INSR (CD220)
  GLP1R

Pathways of the targets
  Insulin signaling pathway (hsa04910)
  Insulin secretion (hsa04911)
  Type II diabetes mellitus (hsa04930)
  Insulin resistance (hsa04931)

Class
  Antidiabetic agent
  DG01636  Insulin preparation
  DG03229  Combination of insulin analog and GLP-1 receptor agonist

Classification
  Anatomical Therapeutic Chemical (ATC) classification > A ALIMENTARY TRACT AND METABOLISM > A10 DRUGS USED IN DIABETES > A10A INSULINS AND ANALOGUES > A10AE Insulins and analogues for injection, long-acting > A10AE56 Insulin degludec and liraglutide
  USP drug classification > Blood Glucose Regulators > Antidiabetic Combinations > Insulin Degludec/ Liraglutide
  Therapeutic category of drugs in Japan > 3  Agents affecting metabolism > 39  Other agents affecting metabolism > 396  Antidiabetic agents > 3969  Others
  Drug groups > Antidiabetic agent > DG01636  Insulin preparation > DG03229  Combination of insulin analog and GLP-1 receptor agonist
  Target-based classification of drugs > G Protein-coupled receptors > Secretin receptor family > Glucagon > GLP1R
  Target-based classification of drugs > Protein kinases > Receptor tyrosine kinases (RTK) > INSR family > INSR (CD220)
  New drug approvals in Europe [br08329.html] > European public assessment reports (EPAR) authorised medicine

Comment
  Therapeutic category: 3969
  ATC code: A10AE56
  Product: D11567<JP/US>

Cross-references
  PubChem: 384585542
